Diagrammatic representation of brain amyloidB (AB) production/clearance, the harmful actions of S100B on AB production, and resultant effects on brain and plasma AB levels
Targeting S100B in Cerebral Ischemia and in Alzheimer's Disease. Takashi Mori, et al. Cardiovasc Psychiatry Neurol. 2010;2010:687067. PMC2939387, F4

Diagrammatic representation of brain amyloid-β (Aβ) production/clearance, the harmful actions of S100B on Aβ production, and resultant effects on brain and plasma Aβ levels. In the amyloidogenic pathway, Aβ is primarily produced in neurons from sequential endoproteolytic cleavage of the type 1 transmembrane glycoprotein, β-amyloid precursor protein (APP), by β- and γ-secretases. Subsequently, soluble Aβ is secreted into the extracellular space, and then enters into a dynamic equilibrium between soluble and deposited (insoluble, β-amyloid plaque) forms. Continual transport of soluble Aβ occurs into and from the plasma. S100B enhancement of β-secretase activity promotes Aβ production, resulting in higher soluble and deposited Aβ in the brain. In addition, S100B promotes a damaging glial cytokine cycle through activation of astrocytes and microglia, resulting in enhancement of the amyloidogenic pathway.
